Reaction: trans-cyclopropane-keto-meroacid-1-ACP (MNXM13098) + AMP (MNXM728294) = trans-cyclopropane-keto-meroacid-1-AMP (MNXM13099) + ACP (MNXM740696)
Not balanced or not checked.
Compounds:
- trans-cyclopropane-keto-meroacid-1-ACP (MNXM13098; seedM:cpd16986)
- AMP (MNXM728294; chebi:456215), C10H12N5O7P, charge -2, SMILES NC1=NC=NC2=C1N=CN2[C@@H]1O[C@H](COP(=O)([O-])[O-])[C@@H](O)[C@H]1O
- trans-cyclopropane-keto-meroacid-1-AMP (MNXM13099; seedM:cpd16987)
- ACP (MNXM740696; seedM:cpd11493)

The same reaction in each source database:
- ModelSEED: AMP + 2 H+ + trans-cyclopropane-keto-meroacid-1-ACP = ACP + trans-cyclopropane-keto-meroacid-1-AMP

Names: Fatty-Acid-Ligase-AMP--mycolic-acid; FAMPL7

Source identifiers: ModelSEED rxn13469
MetaNetX MNXR137512
